Relations of Homo sapiens KYAT1 in Recon X, through Pathway Commons
The pairs below are inferred automatically from reactions and complexes. Any citations are for those, not for the pair itself.

KYAT1 catalyses a step that follows the step catalysed by ABCD1 [PMID 8908429, 10559215, 10756023, 13357462, 14598172, 15016471]; ASNS [PMID 2564390, 2886907, 8908429, 10559215, 10756023]; BCAT1 [PMID 6933702, 8908429, 9165094, 10559215, 10756023, 13357462 and 1 more]; CAD [PMID 8908429, 10559215, 10756023]; CTPS2 [PMID 8908429, 10559215, 10756023]; FASN [PMID 4424886, 4441366, 5099217, 8329439, 8908429, 10559215 and 7 more]; FTCD [PMID 8908429, 10559215, 10756023, 12815595]; GFPT1 [PMID 1460020, 8908429, 10198162, 10559215, 10756023, 11842094]; GFPT2 [PMID 1460020, 8908429, 10198162, 10559215, 10756023, 11842094]; GMPS [PMID 8908429, 10559215, 10756023]; GOT1 [PMID 2225456, 3346220, 6930651, 7113743, 7460273, 8908429 and 8 more]; GPT [PMID 1931970, 8908429, 9866202, 10559215, 10756023, 11863375 and 4 more]; GPT2 [PMID 8908429, 9866202, 10559215, 10756023, 11863375, 13357462 and 3 more]; HACD1 [PMID 8602861, 8661012, 8908429, 10395894, 10559215, 10721716 and 2 more]; HACD2 [PMID 8602861, 8661012, 8908429, 10395894, 10559215, 10721716 and 2 more]; HIBCH [PMID 1968061, 8908429, 10559215, 10756023]; IDH1 [PMID 319948, 894284, 3003502, 4436326, 5114531, 8908429 and 7 more]; IDH2 [PMID 11969, 319948, 894284, 3003502, 4436326, 5114531 and 6 more]; KMO [PMID 8908429, 9237672, 10559215, 13357462]; NADSYN1 [PMID 8908429, 10559215, 10756023]; NME1 [PMID 1968061, 3511062, 8908429, 10559215, 10756023]; NME1-NME2 [PMID 1968061, 3511062, 8908429, 10559215, 10756023]; NME2 [PMID 1968061, 3511062, 8908429, 10559215, 10756023]; NME3 [PMID 1968061, 3511062, 8908429, 10559215, 10756023]; NME4 [PMID 1968061, 3511062, 8908429, 10559215, 10756023].
KYAT1 catalyses a step that follows the step catalysed by NME5 [PMID 1968061, 3511062, 8908429, 10559215, 10756023]; NME6 [PMID 1968061, 3511062, 8908429, 10559215, 10756023]; NME7 [PMID 1968061, 3511062, 8908429, 10559215, 10756023]; OPLAH [PMID 8908429, 9751079, 10559215, 10756023]; PKLR [PMID 1896471, 1968061, 2040271, 3126495, 3511062, 7883047 and 13 more]; PKM [PMID 1896471, 1968061, 2040271, 3126495, 3511062, 7883047 and 13 more]; PPAT [PMID 8106516, 8380692, 8908429, 9108165, 10559215, 10756023]; PSAT1 [PMID 8908429, 10559215, 10756023, 12633500, 13357462, 15016471 and 1 more]; SLC13A3 [PMID 8908429, 10099705, 10559215, 10756023, 10794676, 13357462 and 1 more]; SLC1A1 [PMID 8908429, 10559215, 10756023, 14530974]; SLC1A2 [PMID 8908429, 10559215, 10756023, 14530974]; SLC1A4 [PMID 8908429, 10559215, 10756023, 11824937, 14502423]; SLC1A6 [PMID 8908429, 10559215, 10756023, 14530974]; SLC1A7 [PMID 8908429, 10559215, 10756023, 14530974]; SLC25A11 [PMID 8908429, 10559215, 10756023, 13357462, 14598172, 15016471]; SLC25A12 [PMID 8908429, 10559215, 10756023, 14598172]; SLC25A13 [PMID 8908429, 10559215, 10756023, 14598172]; SLC25A18 [PMID 8908429, 10559215, 10756023, 14598172]; SLC25A20 [PMID 8908429, 10559215, 10756023, 10823827]; SLC25A21 [PMID 8908429, 10559215, 10756023, 11083877, 13357462, 15016471]; SLC25A22 [PMID 8908429, 10559215, 10756023, 14598172]; SLC7A9 [PMID 8908429, 10559215, 10756023, 12739169, 13357462, 14978168 and 2 more].
KYAT1 catalyses a step that precedes the step catalysed by BBOX1 [PMID 8908429, 9753662, 10559215, 10756023]; BCAT1 [PMID 6933702, 8908429, 9165094, 10559215, 10756023, 13357462 and 1 more]; FASN [PMID 4424886, 4441366, 5099217, 8329439, 8908429, 10559215 and 5 more]; FPGS [PMID 8662720, 8908429, 10559215, 10756023, 10777604, 13357462 and 2 more]; GAD1 [PMID 1924293, 8088791, 8908429, 10559215, 10673368, 10756023 and 3 more]; GAD2 [PMID 1924293, 8088791, 8908429, 10559215, 10673368, 10756023 and 3 more]; GCLC [PMID 8908429, 9675072, 10559215, 10756023, 13357462, 15016471 and 2 more]; GCLM [PMID 8908429, 9675072, 10559215, 10756023, 13357462, 15016471 and 2 more]; GLUL [PMID 7883047, 8551033, 8908429, 9359847, 10559215, 10756023 and 4 more]; GOT1 [PMID 2225456, 3346220, 6930651, 7113743, 7460273, 8908429 and 8 more]; GPT [PMID 1931970, 7883047, 8908429, 9866202, 10559215, 10756023 and 5 more]; GPT2 [PMID 7883047, 8908429, 9866202, 10559215, 10756023, 11863375 and 4 more]; HIBCH [PMID 1968061, 8908429, 10559215, 10756023, 13357462, 15016471]; KMO [PMID 9237672, 10756023]; KYNU [PMID 8908429, 9180257, 10559215, 10756023]; LGSN [PMID 8908429, 10559215, 10756023, 13357462, 15016471]; NME1 [PMID 1968061, 3511062, 8908429, 10559215, 10756023, 13357462 and 1 more]; NME1-NME2 [PMID 1968061, 3511062, 8908429, 10559215, 10756023, 13357462 and 1 more]; NME2 [PMID 1968061, 3511062, 8908429, 10559215, 10756023, 13357462 and 1 more]; NME3 [PMID 1968061, 3511062, 8908429, 10559215, 10756023, 13357462 and 1 more]; NME4 [PMID 1968061, 3511062, 8908429, 10559215, 10756023, 13357462 and 1 more]; NME5 [PMID 1968061, 3511062, 8908429, 10559215, 10756023, 13357462 and 1 more]; NME6 [PMID 1968061, 3511062, 8908429, 10559215, 10756023, 13357462 and 1 more]; NME7 [PMID 1968061, 3511062, 8908429, 10559215, 10756023, 13357462 and 1 more]; PKLR [PMID 1968061, 3511062, 8908429, 10559215, 10756023, 13357462 and 1 more].
KYAT1 catalyses a step that precedes the step catalysed by PKM [PMID 1968061, 3511062, 8908429, 10559215, 10756023, 13357462 and 1 more]; PLOD1 [PMID 8908429, 10559215, 10756023]; PLOD3 [PMID 8908429, 10559215, 10756023]; PSAT1 [PMID 8908429, 10559215, 10756023, 12633500, 13357462, 15016471 and 1 more]; SLC13A3 [PMID 8908429, 10099705, 10559215, 10756023, 10794676]; SLC17A6 [PMID 8908429, 10559215, 10756023, 11432869, 12811560, 13357462 and 3 more]; SLC17A7 [PMID 8908429, 10559215, 10756023, 11432869, 12811560, 13357462 and 3 more]; SLC17A8 [PMID 8908429, 10559215, 10756023, 11432869, 12811560, 13357462 and 3 more]; SLC25A11 [PMID 8908429, 10559215, 10756023, 14598172]; SLC25A12 [PMID 8908429, 10559215, 10756023, 13357462, 14598172, 15016471]; SLC25A13 [PMID 8908429, 10559215, 10756023, 13357462, 14598172, 15016471]; SLC25A18 [PMID 8908429, 10559215, 10756023, 13357462, 14598172, 15016471]; SLC25A21 [PMID 8908429, 10559215, 10756023, 11083877]; SLC25A22 [PMID 8908429, 10559215, 10756023, 13357462, 14598172, 15016471]; SLC3A2 [PMID 7358676, 8908429, 10559215, 10756023, 13357462, 14770310 and 2 more]; SLC7A11 [PMID 7358676, 8908429, 10559215, 10756023, 13357462, 14770310 and 2 more]; SLC7A9 [PMID 8908429, 10559215, 10756023, 12739169]; TMLHE [PMID 627563, 8908429, 10559215, 10756023, 11431483, 11802770].
KYAT1 controls consumption of 2-oxoglutarate(2-) [PMID 8908429, 10559215, 10756023, 13357462, 15016471, 15606768]; 3-hydroxy-L-kynurenine [PMID 8908429, 10559215, 13357462]; L-glutamate(1-) [PMID 8908429, 10559215, 10756023]; L-kynurenine [PMID 7883047, 8294935, 10756023, 13069505, 15016471, 15364907 and 2 more]; kynurenate [PMID 10756023]; xanthurenate [PMID 8908429, 10559215].
KYAT1 controls production of 2-oxoglutarate(2-) [PMID 8908429, 10559215, 10756023]; 3-hydroxy-L-kynurenine [PMID 8908429, 10559215]; 4-(2-amino-3-hydroxyphenyl)-2,4-dioxobutanoic acid [PMID 13357462]; 4-(2-aminophenyl)-2,4-dioxobutanoate [PMID 15016471, 15606768]; L-glutamate(1-) [PMID 8908429, 10559215, 10756023, 13357462, 15016471, 15606768]; L-kynurenine [PMID 10756023]; kynurenate [PMID 10756023]; xanthurenate [PMID 8908429, 10559215].